2-[[3-[[2-(dimethylamino)phenyl]methyl]-2-pyridin-4-yl-1,3-diazinan-1-yl]methyl]-N,N-dimethylaniline
Type: small molecule
Organism: Homo sapiens
Identifier: CHEBI:94276

Targets:
2-[[3-[[2-(dimethylamino)phenyl]methyl]-2-pyridin-4-yl-1,3-diazinan-1-yl]methyl]-N,N-dimethylaniline (small molecule) down-regulates GLI1 by chemical inhibition. PMID 17494766
2-[[3-[[2-(dimethylamino)phenyl]methyl]-2-pyridin-4-yl-1,3-diazinan-1-yl]methyl]-N,N-dimethylaniline (small molecule) down-regulates GLI2 by chemical inhibition. PMID 17494766